Candidate Homo sapiens genes, from OCR of the figure and alias matching: TNF, RIPK1, TRADD, TRAF2, TAB2, FADD, RIPK3, MLKL

Caption: TNF stimulation predominantly induces the formation of TNF/TNFR1 complex I, leading to activation of pro-inflammatory NF-κB and MAPK signalling pathways. However, TNF/TNFR1 signalling may also trigger apoptosis and necroptosis via complex IIa and IIb, respectively. 1 TNF/TNFR1-disrupting agents, such as SMAC mimetics and TAK1 inhibitors, can promote the dissociation of complex I and formation of complex II. In complex IIa, RIPK1 associates with TRADD, FADD, cFLIP, and pro-caspase 8. The high local concentration of pro-caspase 8 induces caspase 8 activation through autocleavage and trans-cleavage from other active caspases. Caspase 8 then cleaves and activates caspase 3, which in turn cleaves downstream components to induce apoptosis. 2 If caspase activation is inhibited, complex IIb can prevail as the dominant signalling pathway. In this pathway, RIPK1 is phosphorylated by RIPK3, causing it to dissociate from complex IIa and instead form a RIPK1-RIPK3 pro-necrotic complex. RIPK3 then directly phosphorylates MLKL, causing it to oligomerise and translocate to the plasma membrane. MLKL binds to phosphatidylinositol phosphates on the membrane’s inner leaflet and disrupts the integrity of the cell membrane, resulting in the release of intracellular contents. This process leads to cell swelling, rupture, and ultimately culminates in cell death by necroptosis
Paper: Cellular heterogeneity in TNF/TNFR1 signalling: live cell imaging of cell fate decisions in single cells. Marcus K. Preedy, et al. Cell Death Dis. 2024 Mar;15(3). PMC10928192, F2
Pathway figure: TNF/TNFR1 signalling through complex II
